RFC1: pathway-derived functional interactions
Reactome functional interaction network. Organism: Homo sapiens.

- RFC1 acts on [catalysis, same complex, shared input] ISG15, PCNA.
- RFC1 acts on [catalysis, shared input] UBA7.
- RFC1 acts on and is acted on by [activation, catalysis, same complex, shared input] RPS27A, UBA52, UBB, UBC.
- RFC1 is acted on by [activation] CASP3, PCLAF.
- RFC1 is acted on by [catalysis, same complex, shared input] LIG1.
- RFC1 is acted on by [catalysis] LIG3, XRCC1.
- RFC1 is functionally linked, without direction, to [same complex, shared input] ACD, APEX1, AQR, CCNH, CDK7, CHD1L, CUL4A, CUL4B, DDB1, DDB2, DTL, ERCC1, ERCC2, ERCC3, ERCC4, ERCC5, ERCC6, ERCC8, FEN1, GTF2H1, GTF2H2, GTF2H3, GTF2H4, GTF2H5, ISY1, MAD2L2, MNAT1, NPLOC4, PARP1, POLA1, POLA2, POLD1, POLD2, POLD3, POLD4, POLH, POLI, POLK, POLR2A, POLR2B, POLR2C, POLR2D, POLR2E, POLR2F, POLR2G, POLR2H, POLR2I, POLR2J, POLR2K, POLR2L, POT1, PPIE, PRIM1, PRIM2, PRPF19, RAD18, RBX1, REV1, REV3L, RPA1, RPA2, RPA3, SPRTN, TCEA1, TERF1, TERF2, TERF2IP, TINF2, TRIM25, UBE2B, UBE2L6, UFD1, USP1, USP10, USP43, USP7, UVSSA, VCP, WDR48, XAB2, XPA, ZNF830.
- RFC1 is functionally linked, without direction, to [same complex] RFC2, RFC3, RFC4, RFC5.
- RFC1 is functionally linked, without direction, to [shared input] CTC1, POLB, STN1, TEN1.
- RFC1 is inhibited by (-) [inhibition] RCHY1.